A KEGG ortholog group

Pathways:
MicroRNAs in cancer (map05206)

Functional classification:
KEGG Orthology (KO) > Brite Hierarchies > Protein families: signaling and cellular processes > Exosome
KEGG Orthology (KO) > Brite Hierarchies > RNA family > Non-coding RNAs
Exosome > Exosomal RNA > Exosomal RNA of melanoma cells
Non-coding RNAs > Small non-coding RNA > Micro RNA

Name of this ortholog: microRNA 34c
KEGG ortholog K23572
Symbol: MIR34C

Genes in model organisms:
Homo sapiens (human): MIR34C
Mus musculus (house mouse): Mir34c
Rattus norvegicus (rat): Mir34c

References:
Kumamoto K et al. Nutlin-3a activates p53 to both down-regulate inhibitor of growth 2 and up-regulate mir-34a, mir-34b, and mir-34c expression, and induce senescence. Cancer Res 68:3193-203 (2008) PMID:18451145
